E3 ubiquitin-protein ligase NEDD4-like (gene NEDD4L, UniProt Q96PU5, HMDBP02282, locus 18q21); also called NEDD4.2, Nedd4-2

Organism: Homo sapiens
Type: enzyme
EC: 2.3.2.26, 2.3.2.36
Location: Cytoplasm
General function: Involved in acid-amino acid ligase activity
Specific function: E3 ubiquitin-protein ligase which accepts ubiquitin from an E2 ubiquitin-conjugating enzyme in the form of a thioester and then directly transfers the ubiquitin to targeted substrates. Inhibits TGF-beta signaling by triggering SMAD2 and TGFR1 ubiquitination and proteasome-dependent degradation. Promotes ubiquitination and internalization of various plasma membrane channels such as ENaC, Nav1.2, Nav1.3, Nav1.5, Nav1.7, Nav1.8, Kv1.3, EAAT1 or CLC5. Promotes ubiquitination and degradation of SGK
Domains: C2 (PF00168), HECT (PF00632), WW (PF00397)

Associated metabolites
Adenosine monophosphate; Pyrophosphate; Adenosine triphosphate; Phosphate; TGF-beta

Gene Ontology
Component: intracellular; cell part
Function: acid-amino acid ligase activity; protein binding; ligase activity; ligase activity, forming carbon-nitrogen bonds; catalytic activity; binding
Process: metabolic process; macromolecule modification; protein modification process; macromolecule metabolic process

References
PMID 15489334, PMID 18669648, PMID 19690332, PMID 18691976, PMID 17081983, PMID 19413330, PMID 17974005, PMID 9455477, PMID 11696533, PMID 12911626, PMID 15040001, PMID 15576372, PMID 11840194, PMID 14556380, PMID 14615060, PMID 15677482, PMID 11046148, PMID 11748237, PMID 15217910, PMID 15489223, PMID 15328345, PMID 15548568, PMID 15496141, PMID 18819914, PMID 19343052, PMID 15140763